Subunit: VASP
Organism: Homo sapiens

Complexes listed under this subunit:
- VASP x4 [PDB; PDB:8yvl]
- RIAM-VASP complex: VASP, APBB1IP [CORUM, Compleat; PMID 15469846]